Organism: Bacillus subtilis 168
Source: SubtiWiki

Genes in order:
1. yhxA (BSU_09260): unknown
2. glpP (BSU_09270): transcriptional antiterminator

Sigma factor: sigA

Operon: yhxA to glpP operon
